EBV gH:gL:gp42
Type: complex
Organism: Homo sapiens
Identifier: SIGNOR-C403
Members: BZLF2, gL, gH

Curated causal relations that act on it:
1. BZLF2 (Glycoprotein 42, Human herpesvirus 4 strain B95-8) is a component of EBV gH:gL:gp42 (complex).
  Evidence (PMID 9151859; Homo sapiens, B-lymphocyte): Infection of B lymphocytes by Epstein-Barr virus (EBV) requires attachment of virus via binding of viral glycoprotein gp350 to CD21 on the cell surface. Penetration of the cell membrane additionally involves a complex of three glycoproteins, gH, gL, and gp42. Glycoprotein gp42 binds to HLA-DR.
2. gH (Envelope glycoprotein H, Human herpesvirus 4 strain B95-8) is a component of EBV gH:gL:gp42 (complex).
  Evidence (PMID 9151859; Homo sapiens, B-lymphocyte): Infection of B lymphocytes by Epstein-Barr virus (EBV) requires attachment of virus via binding of viral glycoprotein gp350 to CD21 on the cell surface. Penetration of the cell membrane additionally involves a complex of three glycoproteins, gH, gL, and gp42. Glycoprotein gp42 binds to HLA-DR.
3. gL (Envelope glycoprotein L, Human herpesvirus 4 strain B95-8) is a component of EBV gH:gL:gp42 (complex).
  Evidence (PMID 9151859; Homo sapiens, B-lymphocyte): Infection of B lymphocytes by Epstein-Barr virus (EBV) requires attachment of virus via binding of viral glycoprotein gp350 to CD21 on the cell surface. Penetration of the cell membrane additionally involves a complex of three glycoproteins, gH, gL, and gp42. Glycoprotein gp42 binds to HLA-DR.